Relations between molecules in a Homo sapiens pathway from HumanCyc.
Pathway Commons derived these pairs by rule from the database's reactions. Any PMIDs belong to those reactions, and may not test the pair.

CMPK1 catalyses a step that precedes the step catalysed by NME1, NME2 [PMID 3026468, 7050910, 9924799, 10462544, 11912132]; NME2P1, NME5, NME7 [PMID 11912132]; NME3, NME6 [PMID 10462544, 11912132]; NME4 [PMID 9098850, 9099850, 11912132].
CMPK2 catalyses a step that precedes the step catalysed by NME1, NME2 [PMID 9924799]; NME2P1, NME3, NME5, NME6, NME7; NME4 [PMID 9098850, 9099850].
DTYMK catalyses a step that precedes the step catalysed by NME1, NME2 [PMID 8024690, 8967971, 9924799, 10585400]; NME2P1 [PMID 8024690]; NME3, NME5, NME6, NME7 [PMID 8024690, 8967971, 10585400]; NME4 [PMID 8024690, 8967971, 9098850, 10585400].
2'-deoxycytosine 5'-monophosphate(2-) is consumed under control of CMPK1 [PMID 10462544, 11912132]; CMPK2.
dTDP(3-) is consumed under control of NME1, NME2 [PMID 1851158, 3026468, 7050910, 8967971, 9488696, 9924799 and 4 more]; NME2P1; NME3, NME5, NME6, NME7 [PMID 8967971, 10585400]; NME4 [PMID 3026468, 8967971, 9098850, 9099850, 9488696, 10585400 and 2 more].
dCDP(3-) is consumed under control of NME1, NME2 [PMID 1851158, 7050910, 9488696, 9924799, 11277919, 12972261 and 1 more]; NME2P1, NME3, NME5, NME6, NME7; NME4 [PMID 9099850, 9488696, 10799505, 18635542].
dTMP(2-) is consumed under control of DTYMK [PMID 8024690].
2'-deoxycytosine 5'-monophosphate(2-) is used to produce dCDP(3-) [PMID 40615, 10215863, 10462544, 11912132, 15630091, 19766732 and 2 more].
dTDP(3-) is used to produce dTTP(4-) [PMID 1320895, 1851158, 3026468, 6097526, 6297538, 7050910 and 9 more].
dCDP(3-) is used to produce dCTP(4-) [PMID 1851158, 9488696, 10799505, 11277919, 12972261, 13211603 and 1 more].
dTMP(2-) is used to produce dTDP(3-) [PMID 18469].
CMPK1 controls production of dCDP(3-) [PMID 10462544, 11912132].
CMPK2 controls production of dCDP(3-).
DTYMK controls production of dTDP(3-) [PMID 8024690].
Each of NME1, NME2 controls production of dTTP(4-) [PMID 1851158, 3026468, 7050910, 8967971, 9488696, 9924799 and 4 more]; dCTP(4-) [PMID 1851158, 9488696, 9924799, 11277919, 12972261, 13211603].
NME2P1 controls production of dCTP(4-), dTTP(4-).
Each of NME3, NME5, NME6, NME7 controls production of dTTP(4-) [PMID 8967971, 10585400]; dCTP(4-).
NME4 controls production of dTTP(4-) [PMID 3026468, 8967971, 9098850, 9099850, 9488696, 10585400 and 2 more]; dCTP(4-) [PMID 9099850, 9488696, 10799505, 18635542].
Found in complexes with one another: NME1, NME2.

Genes (11): CMPK1, CMPK2, DTYMK, NME1, NME2, NME2P1, NME3, NME4, NME5, NME6, NME7
Small molecules (6): 2'-deoxycytosine 5'-monophosphate(2-); dCDP(3-); dCTP(4-); dTDP(3-); dTMP(2-); dTTP(4-)

Pathway: pyrimidine deoxyribonucleotide phosphorylation